# Enzymes (part 11 of 31)
KEGG BRITE hierarchy ko01000

[2. Transferases]
      K29025 TMEM68, DIESL; DGAT1/2-independent enzyme synthesizing storage lipids [EC:2.3.1.- 2.3.1.20 2.3.1.22]
    2.3.1.21 carnitine O-palmitoyltransferase
      K08765 CPT1A; carnitine O-palmitoyltransferase 1, liver isoform [EC:2.3.1.21]
      K08766 CPT2; carnitine O-palmitoyltransferase 2 [EC:2.3.1.21]
      K19523 CPT1B; carnitine O-palmitoyltransferase 1, muscle isoform [EC:2.3.1.21]
      K19524 CPT1C; carnitine O-palmitoyltransferase 1, brain isoform [EC:2.3.1.21]
    2.3.1.22 2-acylglycerol O-acyltransferase
      K14456 MOGAT3, MGAT3; 2-acylglycerol O-acyltransferase 3 [EC:2.3.1.20 2.3.1.22]
      K14457 MOGAT2, MGAT2; 2-acylglycerol O-acyltransferase 2 [EC:2.3.1.22]
      K14458 MOGAT1, MGAT1; 2-acylglycerol O-acyltransferase 1 [EC:2.3.1.22]
      K29025 TMEM68, DIESL; DGAT1/2-independent enzyme synthesizing storage lipids [EC:2.3.1.- 2.3.1.20 2.3.1.22]
    2.3.1.23 1-acylglycerophosphocholine O-acyltransferase
      K13510 LPCAT1_2; lysophosphatidylcholine acyltransferase / lyso-PAF acetyltransferase [EC:2.3.1.23 2.3.1.67]
      K13512 LPCAT4, AGPAT7; lysophospholipid acyltransferase [EC:2.3.1.23 2.3.1.-]
      K13515 LPCAT3, MBOAT5; lysophospholipid acyltransferase 5 [EC:2.3.1.23 2.3.1.-]
      K13519 LPT1, ALE1; lysophospholipid acyltransferase [EC:2.3.1.51 2.3.1.23 2.3.1.-]
    2.3.1.24 sphingosine N-acyltransferase
    2.3.1.25 plasmalogen synthase
    2.3.1.26 sterol O-acyltransferase
      K00637 SOAT; sterol O-acyltransferase [EC:2.3.1.26]
    2.3.1.27 cortisol O-acetyltransferase
    2.3.1.28 chloramphenicol O-acetyltransferase
      K00638 catB; chloramphenicol O-acetyltransferase type B [EC:2.3.1.28]
      K19271 catA; chloramphenicol O-acetyltransferase type A [EC:2.3.1.28]
    2.3.1.29 glycine C-acetyltransferase
      K00639 kbl, GCAT; glycine C-acetyltransferase [EC:2.3.1.29]
    2.3.1.30 serine O-acetyltransferase
      K00640 cysE; serine O-acetyltransferase [EC:2.3.1.30]
      K19726 dcsE; serine/homoserine O-acetyltransferase [EC:2.3.1.30 2.3.1.31]
      K23304 cysE; serine O-acetyltransferase [EC:2.3.1.30]
    2.3.1.31 homoserine O-acetyltransferase
      K00641 metX; homoserine O-acetyltransferase/O-succinyltransferase [EC:2.3.1.31 2.3.1.46]
      K00651 metA; homoserine O-succinyltransferase/O-acetyltransferase [EC:2.3.1.46 2.3.1.31]
      K19726 dcsE; serine/homoserine O-acetyltransferase [EC:2.3.1.30 2.3.1.31]
    2.3.1.32 lysine N-acetyltransferase
    2.3.1.33 histidine N-acetyltransferase
      K22888 HISAT; histidine N-acetyltransferase [EC:2.3.1.33]
    2.3.1.34 D-tryptophan N-acetyltransferase
    2.3.1.35 glutamate N-acetyltransferase
      K00620 argJ; glutamate N-acetyltransferase / amino-acid N-acetyltransferase [EC:2.3.1.35 2.3.1.1]
    2.3.1.36 D-amino-acid N-acetyltransferase
      K18852 HPA3; D-amino-acid N-acetyltransferase [EC:2.3.1.36]
    2.3.1.37 5-aminolevulinate synthase
      K00643 E2.3.1.37, ALAS; 5-aminolevulinate synthase [EC:2.3.1.37]
    2.3.1.38 [acyl-carrier-protein] S-acetyltransferase
    2.3.1.39 [acyl-carrier-protein] S-malonyltransferase
      K00645 fabD, MCAT, MCT1; [acyl-carrier-protein] S-malonyltransferase [EC:2.3.1.39]
      K13935 mdcH; malonate decarboxylase epsilon subunit [EC:2.3.1.39]
    2.3.1.40 acyl-[acyl-carrier-protein]---phospholipid O-acyltransferase
      K05939 aas; acyl-[acyl-carrier-protein]-phospholipid O-acyltransferase / long-chain-fatty-acid--[acyl-carrier-protein] ligase [EC:2.3.1.40 6.2.1.20]
    2.3.1.41 beta-ketoacyl-[acyl-carrier-protein] synthase I
      K00647 fabB; 3-oxoacyl-[acyl-carrier-protein] synthase I [EC:2.3.1.41]
    2.3.1.42 glycerone-phosphate O-acyltransferase
      K00649 GNPAT; glyceronephosphate O-acyltransferase [EC:2.3.1.42]
      K13507 GAT; glycerol-3-phosphate O-acyltransferase / dihydroxyacetone phosphate acyltransferase [EC:2.3.1.15 2.3.1.42]
    2.3.1.43 phosphatidylcholine---sterol O-acyltransferase
      K00650 LCAT; lecithin-cholesterol acyltransferase [EC:2.3.1.43]
    2.3.1.44 N-acetylneuraminate 4-O-acetyltransferase
    2.3.1.45 N-acetylneuraminate 9-O-acetyltransferase
      K03377 CASD1; N-acetylneuraminate 9-O-acetyltransferase [EC:2.3.1.45]
    2.3.1.46 homoserine O-succinyltransferase
      K00641 metX; homoserine O-acetyltransferase/O-succinyltransferase [EC:2.3.1.31 2.3.1.46]
      K00651 metA; homoserine O-succinyltransferase/O-acetyltransferase [EC:2.3.1.46 2.3.1.31]
    2.3.1.47 8-amino-7-oxononanoate synthase
      K00652 bioF; 8-amino-7-oxononanoate synthase [EC:2.3.1.47]
    2.3.1.48 histone acetyltransferase
      K00653 CDY; chromodomain protein Y [EC:2.3.1.48]
      K02223 CLOCK, KAT13D; circadian locomoter output cycles kaput protein [EC:2.3.1.48]
      K03125 TAF1; transcription initiation factor TFIID subunit 1 [EC:2.3.1.48 2.7.11.1]
      K04498 EP300, CREBBP, KAT3; E1A/CREB-binding protein [EC:2.3.1.48]
      K06062 PCAF, KAT2, GCN5; histone acetyltransferase [EC:2.3.1.48]
      K09101 NCOA1, SRC1, KAT13A; nuclear receptor coactivator 1 [EC:2.3.1.48]
      K11256 NCOA3, ACTR, KAT13B; nuclear receptor coactivator 3 [EC:2.3.1.48]
      K11303 HAT1, KAT1; histone acetyltransferase 1 [EC:2.3.1.48]
      K11304 TIP60, KAT5, ESA1; histone acetyltransferase HTATIP [EC:2.3.1.48]
      K11305 MYST3, KAT6A; histone acetyltransferase MYST3 [EC:2.3.1.48]
      K11306 MYST4, KAT6B; histone acetyltransferase MYST4 [EC:2.3.1.48]
      K11307 MYST2, HBO1, KAT7; histone acetyltransferase MYST2 [EC:2.3.1.48]
      K11308 MYST1, MOF, KAT8; histone acetyltransferase MYST1 [EC:2.3.1.48]
      K11310 GTF3C4, KAT12; general transcription factor 3C polypeptide 4 [EC:2.3.1.48]
      K11378 SAS3; histone acetyltransferase SAS3 [EC:2.3.1.48]
      K11401 SAS2; histone acetyltransferase SAS2 [EC:2.3.1.48]
      K15719 NCOAT, MGEA5; protein O-GlcNAcase / histone acetyltransferase [EC:3.2.1.169 2.3.1.48]
      K22767 MCC1; histone acetyltransferase MCC1 [EC:2.3.1.48]
      K22768 MBD9; methyl-CpG-binding domain-containing protein 9 [EC:2.3.1.48]
      K23358 TAF1; transcription initiation factor TFIID subunit 1, fungi type [EC:2.3.1.48]
      K24317 MCM3AP; germinal-center associated nuclear protein [EC:2.3.1.48]
    2.3.1.49 deacetyl-[citrate-(pro-3S)-lyase] S-acetyltransferase
    2.3.1.50 serine C-palmitoyltransferase
      K00654 SPT, spt; serine palmitoyltransferase [EC:2.3.1.50]
    2.3.1.51 1-acylglycerol-3-phosphate O-acyltransferase
      K00655 plsC; 1-acyl-sn-glycerol-3-phosphate acyltransferase [EC:2.3.1.51]
      K13509 AGPAT1_2; lysophosphatidate acyltransferase [EC:2.3.1.51]
      K13513 LCLAT1, AGPAT8; lysocardiolipin and lysophospholipid acyltransferase [EC:2.3.1.- 2.3.1.51]
      K13517 MBOAT1_2; lysophospholipid acyltransferase 1/2 [EC:2.3.1.51 2.3.1.-]
      K13519 LPT1, ALE1; lysophospholipid acyltransferase [EC:2.3.1.51 2.3.1.23 2.3.1.-]
      K13523 AGPAT3_4; lysophosphatidic acid acyltransferase / lysophosphatidylinositol acyltransferase [EC:2.3.1.51 2.3.1.-]
      K13699 ABHD5, CGI-58; abhydrolase domain-containing protein 5 [EC:2.3.1.51]
      K14674 TGL4; TAG lipase / steryl ester hydrolase / phospholipase A2 / LPA acyltransferase [EC:3.1.1.3 3.1.1.13 3.1.1.4 2.3.1.51]
      K15781 serB-plsC; putative phosphoserine phosphatase / 1-acylglycerol-3-phosphate O-acyltransferase [EC:3.1.3.3 2.3.1.51]
      K19007 AGPAT5; lysophosphatidiate acyltransferase [EC:2.3.1.51]
      K22831 LOA1; 1-acylglycerol-3-phosphate O-acyltransferase [EC:2.3.1.51]
    2.3.1.52 2-acylglycerol-3-phosphate O-acyltransferase
    2.3.1.53 phenylalanine N-acetyltransferase
      K03825 aaaT; L-phenylalanine/L-methionine N-acetyltransferase [EC:2.3.1.53 2.3.1.-]
    2.3.1.54 formate C-acetyltransferase
      K00656 E2.3.1.54, pflD; formate C-acetyltransferase [EC:2.3.1.54]
    2.3.1.56 aromatic-hydroxylamine O-acetyltransferase
    2.3.1.57 diamine N-acetyltransferase
      K00657 speG, SAT; diamine N-acetyltransferase [EC:2.3.1.57]
      K22441 paiA; diamine N-acetyltransferase [EC:2.3.1.57]
    2.3.1.58 2,3-diaminopropionate N-oxalyltransferase
    2.3.1.59 gentamicin 2'-N-acetyltransferase
      K17840 aac2-I; aminoglycoside 2'-N-acetyltransferase I [EC:2.3.1.59]
    2.3.1.60 gentamicin 3-N-acetyltransferase
      K03395 aac3-I; aminoglycoside 3-N-acetyltransferase I [EC:2.3.1.60]
    2.3.1.61 dihydrolipoyllysine-residue succinyltransferase
      K00658 DLST, sucB; 2-oxoglutarate dehydrogenase E2 component (dihydrolipoamide succinyltransferase) [EC:2.3.1.61]
      K01616 kgd; multifunctional 2-oxoglutarate metabolism enzyme [EC:2.2.1.5 4.1.1.71 1.2.4.2 2.3.1.61]
    2.3.1.62 2-acylglycerophosphocholine O-acyltransferase
    2.3.1.63 1-alkylglycerophosphocholine O-acyltransferase
    2.3.1.64 agmatine N4-coumaroyltransferase
      K14329 ACT; agmatine coumaroyltransferase [EC:2.3.1.64 2.3.1.-]
    2.3.1.65 bile acid-CoA:amino acid N-acyltransferase
      K00659 BAAT; bile acid-CoA:amino acid N-acyltransferase [EC:2.3.1.65 3.1.2.27 3.1.2.2]
    2.3.1.66 leucine N-acetyltransferase
    2.3.1.67 1-alkylglycerophosphocholine O-acetyltransferase
      K13510 LPCAT1_2; lysophosphatidylcholine acyltransferase / lyso-PAF acetyltransferase [EC:2.3.1.23 2.3.1.67]
    2.3.1.68 glutamine N-acyltransferase
      K22442 GLYATL1; glutamine N-acyltransferase [EC:2.3.1.68]
    2.3.1.69 monoterpenol O-acetyltransferase
    2.3.1.71 glycine N-benzoyltransferase
      K00628 GLYAT; glycine N-acyltransferase / glycine N-benzoyltransferase [EC:2.3.1.13 2.3.1.71]
    2.3.1.72 indoleacetylglucose---inositol O-acyltransferase
    2.3.1.73 diacylglycerol---sterol O-acyltransferase
    2.3.1.74 chalcone synthase
      K00660 CHS; chalcone synthase [EC:2.3.1.74]
    2.3.1.75 long-chain-alcohol O-fatty-acyltransferase
      K00635 tgs, wax-dgat; wax synthase / diacylglycerol O-acyltransferase [EC:2.3.1.75 2.3.1.20]
      K11155 DGAT1; diacylglycerol O-acyltransferase 1 [EC:2.3.1.20 2.3.1.75 2.3.1.76]
      K11156 DGAT2L4, MFAT, AWAT2; diacylglycerol O-acyltransferase 2-like protein 4 [EC:2.3.1.75 2.3.1.76]
      K11160 DGAT2; diacylglycerol O-acyltransferase 2 [EC:2.3.1.20 2.3.1.75]
      K11171 DGAT2L3, AWAT1; diacylglycerol O-acyltransferase 2-like protein 3 [EC:2.3.1.75 2.3.1.332]
      K15406 WSD1; wax-ester synthase / diacylglycerol O-acyltransferase [EC:2.3.1.75 2.3.1.20]
      K28799 E2.3.1.75; long-chain-alcohol O-fatty-acyltransferase [EC:2.3.1.75]
    2.3.1.76 retinol O-fatty-acyltransferase
      K11155 DGAT1; diacylglycerol O-acyltransferase 1 [EC:2.3.1.20 2.3.1.75 2.3.1.76]
      K11156 DGAT2L4, MFAT, AWAT2; diacylglycerol O-acyltransferase 2-like protein 4 [EC:2.3.1.75 2.3.1.76]
    2.3.1.77 triacylglycerol---sterol O-acyltransferase
    2.3.1.78 heparan-alpha-glucosaminide N-acetyltransferase
      K10532 HGSNAT; heparan-alpha-glucosaminide N-acetyltransferase [EC:2.3.1.78]
    2.3.1.79 maltose O-acetyltransferase
      K00661 maa; maltose O-acetyltransferase [EC:2.3.1.79]
    2.3.1.80 cysteine-S-conjugate N-acetyltransferase
      K20838 NAT8; N-acetyltransferase 8 [EC:2.3.1.80 2.3.1.-]
    2.3.1.81 aminoglycoside 3-N-acetyltransferase
      K00662 aacC; aminoglycoside 3-N-acetyltransferase [EC:2.3.1.81]
      K19275 aac3-II; aminoglycoside 3-N-acetyltransferase II [EC:2.3.1.81]
      K19276 aac3-IV; aminoglycoside 3-N-acetyltransferase IV [EC:2.3.1.81]
      K19277 aac3-VI; aminoglycoside 3-N-acetyltransferase VI [EC:2.3.1.81]
    2.3.1.82 aminoglycoside 6'-N-acetyltransferase
      K00663 aacA; aminoglycoside 6'-N-acetyltransferase [EC:2.3.1.82]
      K18815 aac6-I; aminoglycoside 6'-N-acetyltransferase I [EC:2.3.1.82]
      K18816 aac6-I, aacA7; aminoglycoside 6'-N-acetyltransferase I [EC:2.3.1.82]
      K19278 aac6-Ib; aminoglycoside 6'-N-acetyltransferase Ib [EC:2.3.1.82]
      K19301 aac6-II; aminoglycoside 6'-N-acetyltransferase II [EC:2.3.1.82]
      K19883 aacA-aphD; bifunctional aminoglycoside 6'-N-acetyltransferase / aminoglycoside 2''-phosphotransferase [EC:2.3.1.82 2.7.1.190]
    2.3.1.83 phosphatidylcholine---dolichol O-acyltransferase
    2.3.1.84 alcohol O-acetyltransferase
      K00664 ATF; alcohol O-acetyltransferase [EC:2.3.1.84]
    2.3.1.85 fatty-acid synthase system
      K00665 FASN; fatty acid synthase, animal type [EC:2.3.1.85]
    2.3.1.86 fatty-acyl-CoA synthase system
      K00667 FAS2; fatty acid synthase subunit alpha, fungi type [EC:2.3.1.86]
      K00668 FAS1; fatty acid synthase subunit beta, fungi type [EC:2.3.1.86]
    2.3.1.87 aralkylamine N-acetyltransferase
      K00669 AANAT; arylalkylamine N-acetyltransferase [EC:2.3.1.87]
      K22450 SNAT; aralkylamine N-acetyltransferase [EC:2.3.1.87]
    2.3.1.89 tetrahydrodipicolinate N-acetyltransferase
      K05822 dapH, dapD; tetrahydrodipicolinate N-acetyltransferase [EC:2.3.1.89]
    2.3.1.90 beta-glucogallin O-galloyltransferase
    2.3.1.91 sinapoylglucose---choline O-sinapoyltransferase
      K09756 SCPL19, SNG2; serine carboxypeptidase-like 19 [EC:3.4.16.- 2.3.1.91]
    2.3.1.92 sinapoylglucose---malate O-sinapoyltransferase
      K09757 SCPL8, SNG1; serine carboxypeptidase-like 8 [EC:3.4.16.- 2.3.1.92]
    2.3.1.93 13-hydroxylupanine O-tigloyltransferase
      K13610 HMT; 13-hydroxylupinine O-tigloyltransferase [EC:2.3.1.93]
    2.3.1.94 6-deoxyerythronolide-B synthase
      K10817 eryAI; 6-deoxyerythronolide-B synthase EryAI [EC:2.3.1.94]
      K24563 eryAII; 6-deoxyerythronolide B synthase EryAII [EC:2.3.1.94]
      K24564 eryAIII; 6-deoxyerythronolide B synthase EryAIII [EC:2.3.1.94]
    2.3.1.95 trihydroxystilbene synthase
      K13232 ST; stilbene synthase [EC:2.3.1.95]
    2.3.1.97 glycylpeptide N-tetradecanoyltransferase
      K00671 NMT; glycylpeptide N-tetradecanoyltransferase [EC:2.3.1.97]
    2.3.1.98 chlorogenate---glucarate O-hydroxycinnamoyltransferase
    2.3.1.99 quinate O-hydroxycinnamoyltransferase
    2.3.1.100 [myelin-proteolipid] O-palmitoyltransferase
    2.3.1.101 formylmethanofuran---tetrahydromethanopterin N-formyltransferase
      K00672 ftr; formylmethanofuran--tetrahydromethanopterin N-formyltransferase [EC:2.3.1.101]
    2.3.1.102 N6-hydroxylysine N-acetyltransferase
      K03896 iucB; acetyl CoA:N6-hydroxylysine acetyl transferase [EC:2.3.1.102]
    2.3.1.103 sinapoylglucose---sinapoylglucose O-sinapoyltransferase
    2.3.1.105 alkylglycerophosphate 2-O-acetyltransferase
    2.3.1.106 tartronate O-hydroxycinnamoyltransferase
    2.3.1.107 deacetylvindoline O-acetyltransferase
      K12698 DAT; deacetylvindoline O-acetyltransferase [EC:2.3.1.107]
    2.3.1.108 alpha-tubulin N-acetyltransferase
      K19573 ATAT1, MEC17; alpha-tubulin N-acetyltransferase 1 [EC:2.3.1.108]
    2.3.1.109 arginine N-succinyltransferase
      K00673 astA; arginine N-succinyltransferase [EC:2.3.1.109]
    2.3.1.110 tyramine N-feruloyltransferase
      K22246 THT; tyramine N-feruloyltransferase [EC:2.3.1.110]
    2.3.1.111 mycocerosate synthase
      K11628 mas; mycocerosic acid synthase [EC:2.3.1.111]
    2.3.1.112 D-tryptophan N-malonyltransferase
    2.3.1.113 anthranilate N-malonyltransferase
    2.3.1.114 3,4-dichloroaniline N-malonyltransferase
    2.3.1.115 isoflavone-7-O-beta-glucoside 6''-O-malonyltransferase
      K13264 IF7MAT; isoflavone 7-O-glucoside-6''-O-malonyltransferase [EC:2.3.1.115]
    2.3.1.116 flavonol-3-O-beta-glucoside O-malonyltransferase
    2.3.1.117 2,3,4,5-tetrahydropyridine-2,6-dicarboxylate N-succinyltransferase
      K00674 dapD; 2,3,4,5-tetrahydropyridine-2,6-dicarboxylate N-succinyltransferase [EC:2.3.1.117]
    2.3.1.118 N-hydroxyarylamine O-acetyltransferase
      K00675 nhoA; N-hydroxyarylamine O-acetyltransferase [EC:2.3.1.118]
    2.3.1.121 1-alkenylglycerophosphoethanolamine O-acyltransferase
    2.3.1.122 trehalose O-mycolyltransferase
      K18851 fbp; diacylglycerol O-acyltransferase / trehalose O-mycolyltransferase / mycolyltransferase Ag85 [EC:2.3.1.20 2.3.1.122 2.3.1.-]
    2.3.1.123 dolichol O-acyltransferase
    2.3.1.125 1-alkyl-2-acetylglycerol O-acyltransferase
    2.3.1.126 isocitrate O-dihydroxycinnamoyltransferase
    2.3.1.127 ornithine N-benzoyltransferase
    2.3.1.129 acyl-[acyl-carrier-protein]---UDP-N-acetylglucosamine O-acyltransferase
      K00677 lpxA; UDP-N-acetylglucosamine acyltransferase [EC:2.3.1.129]
    2.3.1.130 galactarate O-hydroxycinnamoyltransferase
    2.3.1.131 glucarate O-hydroxycinnamoyltransferase
    2.3.1.132 glucarolactone O-hydroxycinnamoyltransferase
    2.3.1.133 shikimate O-hydroxycinnamoyltransferase
      K13065 E2.3.1.133, HCT; shikimate O-hydroxycinnamoyltransferase [EC:2.3.1.133]
    2.3.1.134 galactolipid O-acyltransferase
    2.3.1.135 phosphatidylcholine---retinol O-acyltransferase
      K00678 LRAT; phosphatidylcholine-retinol O-acyltransferase [EC:2.3.1.135]
    2.3.1.136 polysialic-acid O-acetyltransferase
      K22247 neuO; polysialic-acid O-acetyltransferase [EC:2.3.1.136]
    2.3.1.137 carnitine O-octanoyltransferase
      K05940 CROT; carnitine O-octanoyltransferase [EC:2.3.1.137]
    2.3.1.138 putrescine N-hydroxycinnamoyltransferase
    2.3.1.139 ecdysone O-acyltransferase
    2.3.1.140 rosmarinate synthase
      K21425 RAS; rosmarinate synthase [EC:2.3.1.140]
    2.3.1.141 galactosylacylglycerol O-acyltransferase
    2.3.1.142 glycoprotein O-fatty-acyltransferase
    2.3.1.143 beta-glucogallin---tetrakisgalloylglucose O-galloyltransferase
    2.3.1.144 anthranilate N-benzoyltransferase
      K23277 HCBT; anthranilate N-benzoyltransferase [EC:2.3.1.144]
    2.3.1.145 piperidine N-piperoyltransferase
      K28805 PS; piperidine N-piperoyltransferase [EC:2.3.1.145]
    2.3.1.146 pinosylvin synthase
      K13231 STS; pinosylvin synthase [EC:2.3.1.146]
    2.3.1.147 glycerophospholipid arachidonoyl-transferase (CoA-independent)
      K29024 TMEM164; glycerophospholipid arachidonoyl-transferase (CoA-independent) [EC:2.3.1.147]
    2.3.1.148 glycerophospholipid acyltransferase (CoA-dependent)
    2.3.1.149 platelet-activating factor acetyltransferase
    2.3.1.150 salutaridinol 7-O-acetyltransferase
      K13393 SALAT; salutaridinol 7-O-acetyltransferase [EC:2.3.1.150]
    2.3.1.151 2,3',4,6-tetrahydroxybenzophenone synthase
    2.3.1.152 alcohol O-cinnamoyltransferase
    2.3.1.153 anthocyanin 5-(6'''-hydroxycinnamoyltransferase)
      K12936 5AT; anthocyanin 5-aromatic acyltransferase [EC:2.3.1.153]
    2.3.1.155 acetyl-CoA C-myristoyltransferase
    2.3.1.156 phloroisovalerophenone synthase
    2.3.1.157 glucosamine-1-phosphate N-acetyltransferase
      K04042 glmU; bifunctional UDP-N-acetylglucosamine pyrophosphorylase / glucosamine-1-phosphate N-acetyltransferase [EC:2.7.7.23 2.3.1.157]
      K23144 K23144; UDP-N-acetylglucosamine diphosphorylase / glucose-1-phosphate thymidylyltransferase / UDP-N-acetylgalactosamine diphosphorylase / glucosamine-1-phosphate N-acetyltransferase / galactosamine-1-phosphate N-acetyltransferase [EC:2.7.7.23 2.7.7.24 2.7.7.83 2.3.1.157 2.3.1.276]
      K28192 glmU; glucosamine-1-phosphate N-acetyltransferase [EC:2.3.1.157]
    2.3.1.158 phospholipid:diacylglycerol acyltransferase
      K00679 E2.3.1.158; phospholipid:diacylglycerol acyltransferase [EC:2.3.1.158]
    2.3.1.159 acridone synthase
      K12644 E2.3.1.159; acridone synthase [EC:2.3.1.159]
    2.3.1.160 vinorine synthase
      K12694 E2.3.1.160; vinorine synthase [EC:2.3.1.160]
    2.3.1.161 lovastatin nonaketide synthase
      K20981 LOVB; lovastatin nonaketide synthase [EC:2.3.1.161]
      K20982 LOVC; lovastatin enoyl reductase [EC:2.3.1.161]
    2.3.1.162 taxadien-5alpha-ol O-acetyltransferase
      K12923 TAT; taxadien-5alpha-ol O-acetyltransferase [EC:2.3.1.162]
    2.3.1.163 10-hydroxytaxane O-acetyltransferase
    2.3.1.164 isopenicillin-N N-acyltransferase
      K10852 PENDE; isopenicillin-N N-acyltransferase [EC:2.3.1.164]
    2.3.1.165 6-methylsalicylic-acid synthase
      K15320 ATX, chlB1, mdpB; 6-methylsalicylic acid synthase [EC:2.3.1.165]
    2.3.1.166 2alpha-hydroxytaxane 2-O-benzoyltransferase
      K12925 TBT; 2alpha-hydroxytaxane 2-O-benzoyltransferase [EC:2.3.1.166]
    2.3.1.167 10-deacetylbaccatin III 10-O-acetyltransferase
      K12926 DBAT; 10-deacetylbaccatin III 10-O-acetyltransferase [EC:2.3.1.167]
    2.3.1.168 dihydrolipoyllysine-residue (2-methylpropanoyl)transferase
      K09699 DBT, bkdB; 2-oxoisovalerate dehydrogenase E2 component (dihydrolipoyl transacylase) [EC:2.3.1.168]
    2.3.1.169 CO-methylating acetyl-CoA synthase
      K00193 cdhC; acetyl-CoA decarbonylase/synthase, CODH/ACS complex subunit beta [EC:2.3.1.169]
      K14138 acsB; acetyl-CoA synthase [EC:2.3.1.169]
    2.3.1.170 6'-deoxychalcone synthase
    2.3.1.171 anthocyanin 6''-O-malonyltransferase
      K12931 3MaT1; anthocyanin 3-O-glucoside-6''-O-malonyltransferase [EC:2.3.1.171]
    2.3.1.172 anthocyanin 5-O-glucoside 6'''-O-malonyltransferase
      K12934 5MaT1; anthocyanin 5-O-glucoside-6'''-O-malonyltransferase [EC:2.3.1.172]
    2.3.1.173 flavonol-3-O-triglucoside O-coumaroyltransferase
    2.3.1.174 3-oxoadipyl-CoA thiolase
      K02615 paaJ; 3-oxo-5,6-didehydrosuberyl-CoA/3-oxoadipyl-CoA thiolase [EC:2.3.1.223 2.3.1.174]
      K07823 pcaF; 3-oxoadipyl-CoA thiolase [EC:2.3.1.174]
    2.3.1.175 deacetylcephalosporin-C acetyltransferase
      K12747 cefG; deacetylcephalosporin-C acetyltransferase [EC:2.3.1.175]
    2.3.1.176 propanoyl-CoA C-acyltransferase
      K08764 SCP2, SCPX; sterol carrier protein 2 [EC:2.3.1.176]
    2.3.1.177 3,5-dihydroxybiphenyl synthase
      K21384 BIS; 3,5-dihydroxybiphenyl/4-hydroxycoumarin synthase [EC:2.3.1.177 2.3.1.208]
    2.3.1.178 diaminobutyrate acetyltransferase
      K06718 ectA; L-2,4-diaminobutyric acid acetyltransferase [EC:2.3.1.178]
    2.3.1.179 beta-ketoacyl-[acyl-carrier-protein] synthase II
      K09458 fabF, OXSM, CEM1; 3-oxoacyl-[acyl-carrier-protein] synthase II [EC:2.3.1.179]
    2.3.1.180 beta-ketoacyl-[acyl-carrier-protein] synthase III
      K00648 fabH; 3-oxoacyl-[acyl-carrier-protein] synthase III [EC:2.3.1.180]
      K18473 fabY; acetoacetyl-[acyl-carrier protein] synthase [EC:2.3.1.180]
    2.3.1.181 lipoyl(octanoyl) transferase
      K03801 lipB; lipoyl(octanoyl) transferase [EC:2.3.1.181]
      K23734 lipM; lipoyl(octanoyl) transferase [EC:2.3.1.181]
      K23735 LIPT2, LIP2; lipoyl(octanoyl) transferase 2 [EC:2.3.1.181]
      K23763 lipL2, lplA2; lipoyl-AMP:Nepsilon-lysine lipoyltransferase / lipoyl(octanoyl) transferase [EC:2.3.1.181]
    2.3.1.183 phosphinothricin acetyltransferase
      K03823 pat, bar; phosphinothricin acetyltransferase [EC:2.3.1.183]
    2.3.1.184 acyl-homoserine-lactone synthase
      K13060 lasI; acyl homoserine lactone synthase [EC:2.3.1.184]
      K13061 rhlI, phzI, solI, cepI, tofI; acyl homoserine lactone synthase [EC:2.3.1.184]
      K13062 ainS, luxM; acyl homoserine lactone synthase [EC:2.3.1.184]
      K20248 cinI; acyl homoserine lactone synthase [EC:2.3.1.184]
      K20249 raiI; acyl homoserine lactone synthase [EC:2.3.1.184]
      K20250 cciI; acyl homoserine lactone synthase [EC:2.3.1.184]
      K22954 luxI; acyl homoserine lactone synthase [EC:2.3.1.184]
      K22955 traI, avsI; acyl homoserine lactone synthase [EC:2.3.1.184]
      K22956 expI, esaI; acyl homoserine lactone synthase [EC:2.3.1.184]
      K22957 cviI; acyl homoserine lactone synthase [EC:2.3.1.184]
      K22968 sinI, avsI; acyl homoserine lactone synthase [EC:2.3.1.184]
    2.3.1.185 tropine acyltransferase
    2.3.1.186 pseudotropine acyltransferase
    2.3.1.187 acetyl-S-ACP:malonate ACP transferase
      K13929 mdcA; malonate decarboxylase alpha subunit [EC:2.3.1.187]
    2.3.1.188 omega-hydroxypalmitate O-feruloyl transferase
      K15400 HHT1; omega-hydroxypalmitate O-feruloyl transferase [EC:2.3.1.188]
    2.3.1.189 mycothiol synthase
      K15520 mshD; mycothiol synthase [EC:2.3.1.189]
    2.3.1.190 acetoin dehydrogenase system
    2.3.1.191 UDP-3-O-(3-hydroxyacyl)glucosamine N-acyltransferase
      K02536 lpxD; UDP-3-O-[3-hydroxymyristoyl] glucosamine N-acyltransferase [EC:2.3.1.191]
    2.3.1.192 glycine N-phenylacetyltransferase
      K15517 GLYAL; glycine N-phenylacetyltransferase [EC:2.3.1.192]
    2.3.1.193 tRNAMet cytidine acetyltransferase
      K06957 tmcA; tRNA(Met) cytidine acetyltransferase [EC:2.3.1.193]
    2.3.1.194 acetoacetyl-CoA synthase
      K21378 nphT7; acetoacetyl-CoA synthase [EC:2.3.1.194]
    2.3.1.195 (Z)-3-hexen-1-ol acetyltransferase
      K18858 CHAT; (Z)-3-hexen-1-ol acetyltransferase [EC:2.3.1.195]
    2.3.1.196 benzyl alcohol O-benzoyltransferase
      K19861 BEBT, AMAT; benzyl alcohol O-benzoyltransferase [EC:2.3.1.196 2.3.1.232]
    2.3.1.197 dTDP-3-amino-3,6-dideoxy-alpha-D-galactopyranose 3-N-acetyltransferase
      K20681 fdtC; dTDP-3-amino-3,6-dideoxy-alpha-D-galactopyranose 3-N-acetyltransferase [EC:2.3.1.197]
    2.3.1.198 glycerol-3-phosphate 2-O-acyltransferase
      K13508 GPAT; glycerol-3-phosphate acyltransferase [EC:2.3.1.15 2.3.1.198]
    2.3.1.199 very-long-chain 3-oxoacyl-CoA synthase
      K10203 ELOVL6; elongation of very long chain fatty acids protein 6 [EC:2.3.1.199]
      K10205 ELOVL2; elongation of very long chain fatty acids protein 2 [EC:2.3.1.199]
      K10244 ELOVL5; elongation of very long chain fatty acids protein 5 [EC:2.3.1.199]
      K10245 ELO2; fatty acid elongase 2 [EC:2.3.1.199]
      K10246 ELO3; fatty acid elongase 3 [EC:2.3.1.199]
      K10247 ELOVL1; elongation of very long chain fatty acids protein 1 [EC:2.3.1.199]
      K10248 ELOVL3; elongation of very long chain fatty acids protein 3 [EC:2.3.1.199]
      K10249 ELOVL4; elongation of very long chain fatty acids protein 4 [EC:2.3.1.199]
      K10250 ELOVL7; elongation of very long chain fatty acids protein 7 [EC:2.3.1.199]
      K15397 KCS; 3-ketoacyl-CoA synthase [EC:2.3.1.199]
    2.3.1.201 UDP-2-acetamido-3-amino-2,3-dideoxy-glucuronate N-acetyltransferase
      K13018 wbpD, wlbB; UDP-2-acetamido-3-amino-2,3-dideoxy-glucuronate N-acetyltransferase [EC:2.3.1.201]
    2.3.1.202 UDP-4-amino-4,6-dideoxy-N-acetyl-beta-L-altrosamine N-acetyltransferase
      K15896 pseH; UDP-4-amino-4,6-dideoxy-N-acetyl-beta-L-altrosamine N-acetyltransferase [EC:2.3.1.202]
    2.3.1.203 UDP-N-acetylbacillosamine N-acetyltransferase
      K15913 pglD; UDP-N-acetylbacillosamine N-acetyltransferase [EC:2.3.1.203]
    2.3.1.204 lipoyl-[GcvH]:protein N-lipoyltransferase
      K16869 lipL; lipoyl-[GcvH]:protein N-lipoyltransferase [EC:2.3.1.204]
    2.3.1.205 fumigaclavine B O-acetyltransferase
      K19184 FGAAT; fumigaclavine B O-acetyltransferase [EC:2.3.1.205]
    2.3.1.206 3,5,7-trioxododecanoyl-CoA synthase
      K20503 OLS; 3,5,7-trioxododecanoyl-CoA synthase [EC:2.3.1.206]
    2.3.1.207 beta-ketodecanoyl-[acyl-carrier-protein] synthase
      K16872 E2.3.1.207; beta-ketodecanoyl-[acyl-carrier-protein] synthase [EC:2.3.1.207]
    2.3.1.208 4-hydroxycoumarin synthase
      K21384 BIS; 3,5-dihydroxybiphenyl/4-hydroxycoumarin synthase [EC:2.3.1.177 2.3.1.208]
    2.3.1.209 dTDP-4-amino-4,6-dideoxy-D-glucose acyltransferase
      K21379 vioB; dTDP-4-amino-4,6-dideoxy-D-glucose acyltransferase [EC:2.3.1.209]
    2.3.1.210 dTDP-4-amino-4,6-dideoxy-D-galactose acyltransferase
      K16704 rffC, wecD; dTDP-4-amino-4,6-dideoxy-D-galactose acyltransferase [EC:2.3.1.210]
    2.3.1.211 bisdemethoxycurcumin synthase
      K17212 CUS; bisdemethoxycurcumin synthase [EC:2.3.1.211]
    2.3.1.212 benzalacetone synthase
    2.3.1.213 cyanidin 3-O-(6-O-glucosyl-2-O-xylosylgalactoside) 6'''-O-hydroxycinnamoyltransferase
    2.3.1.214 pelargonidin 3-O-(6-caffeoylglucoside) 5-O-(6-O-malonylglucoside) 4'''-malonyltransferase
      K12935 5MaT2; anthocyanin 5-O-glucoside-4'''-O-malonyltransferase [EC:2.3.1.214]
    2.3.1.215 anthocyanidin 3-O-glucoside 6''-O-acyltransferase
      K21383 3AT; anthocyanidin 3-O-glucoside 6''-O-acyltransferase [EC:2.3.1.215]
    2.3.1.216 5,7-dihydroxy-2-methylchromone synthase
      K21385 PCS; 5,7-dihydroxy-2-methylchromone synthase [EC:2.3.1.216]
    2.3.1.217 curcumin synthase
      K13234 CURS1_2; curcumin synthase [EC:2.3.1.217]
      K17211 CURS3; curcumin/demethoxycurcumin synthase [EC:2.3.1.217 2.3.1.219]
    2.3.1.218 phenylpropanoylacetyl-CoA synthase
      K13233 DCS; phenylpropanoylacetyl-CoA synthase [EC:2.3.1.218]
    2.3.1.219 demethoxycurcumin synthase
      K17211 CURS3; curcumin/demethoxycurcumin synthase [EC:2.3.1.217 2.3.1.219]
    2.3.1.220 2,4,6-trihydroxybenzophenone synthase
      K21386 BPS; 2,4,6-trihydroxybenzophenone synthase [EC:2.3.1.220]
    2.3.1.221 noranthrone synthase
      K15316 PKSA; noranthrone synthase [EC:2.3.1.221]
    2.3.1.222 phosphate propanoyltransferase
      K13923 pduL; phosphate propanoyltransferase [EC:2.3.1.222]
    2.3.1.223 3-oxo-5,6-didehydrosuberyl-CoA thiolase
      K02615 paaJ; 3-oxo-5,6-didehydrosuberyl-CoA/3-oxoadipyl-CoA thiolase [EC:2.3.1.223 2.3.1.174]
    2.3.1.224 acetyl-CoA-benzylalcohol acetyltransferase
      K21380 BEAT; acetyl-CoA-benzylalcohol acetyltransferase [EC:2.3.1.224]
    2.3.1.225 protein S-acyltransferase
      K16675 ZDHHC14_18; palmitoyltransferase ZDHHC14/18 [EC:2.3.1.225]
      K18932 ZDHHC; palmitoyltransferase [EC:2.3.1.225]
      K20003 ZDHHC4, SWF1; palmitoyltransferase ZDHHC4 [EC:2.3.1.225]
      K20027 ZDHHC1_11; palmitoyltransferase ZDHHC1/11 [EC:2.3.1.225]
      K20028 ZDHHC2_15_20; palmitoyltransferase ZDHHC2/15/20 [EC:2.3.1.225]
      K20029 ZDHHC3_7_25; palmitoyltransferase ZDHHC3/7/25 [EC:2.3.1.225]
      K20030 ZDHHC5_8; palmitoyltransferase ZDHHC5/8 [EC:2.3.1.225]
      K20031 ZDHHC6; palmitoyltransferase ZDHHC6 [EC:2.3.1.225]
      K20032 ZDHHC13_17, HIP14; palmitoyltransferase ZDHHC13/17 [EC:2.3.1.225]
      K25778 ZDHHC9; palmitoyltransferase ZDHHC9 [EC:2.3.1.225]
    2.3.1.226 carboxymethylproline synthase
      K18317 cpmB, carB; carboxymethylproline synthase [EC:2.3.1.226]
      K18583 thnE; carboxymethylproline synthase [EC:2.3.1.226]
    2.3.1.227 GDP-perosamine N-acetyltransferase
      K17939 perB, wbdR; GDP-perosamine N-acetyltransferase [EC:2.3.1.227]
    2.3.1.228 isovaleryl-homoserine lactone synthase
      K18096 bjaI, rpaI, braI, rhiI; acyl-homoserine lactone synthase [EC:2.3.1.228 2.3.1.229 2.3.1.-]
    2.3.1.229 4-coumaroyl-homoserine lactone synthase
      K18096 bjaI, rpaI, braI, rhiI; acyl-homoserine lactone synthase [EC:2.3.1.228 2.3.1.229 2.3.1.-]
    2.3.1.230 2-heptyl-4(1H)-quinolone synthase
      K18001 pqsB; 2-heptyl-4(1H)-quinolone synthase subunit PqsB [EC:2.3.1.230]
      K18002 pqsC; 2-heptyl-4(1H)-quinolone synthase subunit PqsC [EC:2.3.1.230]
    2.3.1.231 tRNAPhe {7-[3-amino-3-(methoxycarbonyl)propyl]wyosine37-N}-methoxycarbonyltransferase
      K15451 PPM2, LCMT2, TYW4; tRNA wybutosine-synthesizing protein 4 [EC:2.1.1.290 2.3.1.231]
    2.3.1.232 methanol O-anthraniloyltransferase
      K19861 BEBT, AMAT; benzyl alcohol O-benzoyltransferase [EC:2.3.1.196 2.3.1.232]
    2.3.1.233 1,3,6,8-tetrahydroxynaphthalene synthase
      K19580 rppA; 1,3,6,8-tetrahydroxynaphthalene synthase [EC:2.3.1.233]
    2.3.1.234 N6-L-threonylcarbamoyladenine synthase
      K01409 OSGEP, KAE1, QRI7; N6-L-threonylcarbamoyladenine synthase [EC:2.3.1.234]
      K15904 kae1-bud32; bifunctional N6-L-threonylcarbamoyladenine synthase / protein kinase Bud32 [EC:2.3.1.234 2.7.11.1]
      K25706 tsaD; tRNA N6-adenosine threonylcarbamoyltransferase [EC:2.3.1.234]
    2.3.1.235 tetracenomycin F2 synthase
      K05551 actI1, oxyA, tcmK, snoa1, aknB, mtmP; minimal PKS ketosynthase (KS/KS alpha) [EC:2.3.1.- 2.3.1.260 2.3.1.235]
      K05552 actI2, oxyB, tcmL, snoa2, aknC, mtmK; minimal PKS chain-length factor (CLF/KS beta) [EC:2.3.1.- 2.3.1.260 2.3.1.235]
      K15886 tcmN; multifunctional cyclase / dehydratase / O-methyltransferase [EC:2.3.1.235]
    2.3.1.236 5-methylnaphthoic acid synthase
      K21381 aziB; 5-methylnaphthoic acid synthase [EC:2.3.1.236]
    2.3.1.237 neocarzinostatin naphthoate synthase
      K20422 ncsB; neocarzinostatin naphthoate synthase [EC:2.3.1.237]
    2.3.1.238 monacolin J acid methylbutanoate transferase
      K20983 LOVD; monacolin J acid methylbutanoate transferase [EC:2.3.1.238]
    2.3.1.239 10-deoxymethynolide synthase
      K16000 pikAI; narbonolide/10-deoxymethynolide synthase [EC:2.3.1.240 2.3.1.239]
      K16001 pikAII; narbonolide/10-deoxymethynolide synthase [EC:2.3.1.240 2.3.1.239]
      K16002 pikAIII; narbonolide/10-deoxymethynolide synthase [EC:2.3.1.240 2.3.1.239]
    2.3.1.240 narbonolide synthase
      K16000 pikAI; narbonolide/10-deoxymethynolide synthase [EC:2.3.1.240 2.3.1.239]
      K16001 pikAII; narbonolide/10-deoxymethynolide synthase [EC:2.3.1.240 2.3.1.239]
      K16002 pikAIII; narbonolide/10-deoxymethynolide synthase [EC:2.3.1.240 2.3.1.239]
      K16003 pikAIV; narbonolide synthase [EC:2.3.1.240]
    2.3.1.241 Kdo2-lipid IVA acyltransferase
      K02517 lpxL, htrB; Kdo2-lipid IVA lauroyltransferase/acyltransferase [EC:2.3.1.241 2.3.1.-]
    2.3.1.242 Kdo2-lipid IVA palmitoleoyltransferase
      K12974 lpxP; KDO2-lipid IV(A) palmitoleoyltransferase [EC:2.3.1.242]
    2.3.1.243 acyl-Kdo2-lipid IVA acyltransferase
      K02560 lpxM, msbB; lauroyl-Kdo2-lipid IVA myristoyltransferase [EC:2.3.1.243]
    2.3.1.244 2-methylbutanoate polyketide synthase
      K20984 LOVF; 2-methylbutanoate polyketide synthase [EC:2.3.1.244]
    2.3.1.245 3-hydroxy-5-phosphooxypentane-2,4-dione thiolase
      K08321 lsrF; 3-hydroxy-5-phosphonooxypentane-2,4-dione thiolase [EC:2.3.1.245]
    2.3.1.246 3,5-dihydroxyphenylacetyl-CoA synthase
      K16424 dpgA; 3,5-dihydroxyphenylacetyl-CoA synthase [EC:2.3.1.246]
    2.3.1.247 (5S)-5-amino-3-oxohexanoate:acetyl-CoA ethylamine transferase
      K18013 kce; 3-keto-5-aminohexanoate cleavage enzyme [EC:2.3.1.247]
    2.3.1.248 spermidine disinapoyl transferase
      K20239 SDT; spermidine disinapoyl transferase [EC:2.3.1.248]
    2.3.1.249 spermidine dicoumaroyl transferase
      K20240 SCT; spermidine dicoumaroyl transferase [EC:2.3.1.249]
    2.3.1.250 [Wnt protein] O-palmitoleoyl transferase
      K00181 PORCN; O-palmitoleoyl transferase [EC:2.3.1.250]
    2.3.1.251 lipid IVA palmitoyltransferase
      K12973 pagP, crcA; lipid IVA palmitoyltransferase [EC:2.3.1.251]
    2.3.1.252 mycolipanoate synthase
      K12432 pks3_4; mycolipanoate synthase [EC:2.3.1.252]
    2.3.1.253 phloroglucinol synthase
      K15431 phlD; phloroglucinol synthase [EC:2.3.1.253]
    2.3.1.254 N-terminal methionine Nalpha-acetyltransferase NatB
      K17972 NAA20, NAT3; N-terminal acetyltransferase B complex catalytic subunit [EC:2.3.1.254]
    2.3.1.255 N-terminal amino-acid Nalpha-acetyltransferase NatA
      K20791 NAA10_11, ARD1_2; N-alpha-acetyltransferase 10/11 [EC:2.3.1.255]
    2.3.1.256 N-terminal methionine Nalpha-acetyltransferase NatC
      K00670 NAA30, MAK3; N-alpha-acetyltransferase 30 [EC:2.3.1.256]
    2.3.1.257 N-terminal L-serine Nalpha-acetyltransferase NatD
      K20794 NAA40, NAT4; N-alpha-acetyltransferase 40 [EC:2.3.1.257]
    2.3.1.258 N-terminal methionine Nalpha-acetyltransferase NatE
      K20793 NAA50, NAT5; N-alpha-acetyltransferase 50 [EC:2.3.1.258 2.3.1.309]
    2.3.1.259 N-terminal methionine Nalpha-acetyltransferase NatF
      K21121 NAA60; N-alpha-acetyltransferase 60 [EC:2.3.1.259]
    2.3.1.260 tetracycline polyketide synthase
      K05551 actI1, oxyA, tcmK, snoa1, aknB, mtmP; minimal PKS ketosynthase (KS/KS alpha) [EC:2.3.1.- 2.3.1.260 2.3.1.235]
      K05552 actI2, oxyB, tcmL, snoa2, aknC, mtmK; minimal PKS chain-length factor (CLF/KS beta) [EC:2.3.1.- 2.3.1.260 2.3.1.235]
    2.3.1.261 (4-hydroxyphenyl)alkanoate synthase
      K12430 pks1_15; 4-hydroxyphenylalkanoate synthase [EC:2.3.1.261]
    2.3.1.262 anthraniloyl-CoA anthraniloyltransferase
      K18003 pqsD; anthraniloyl-CoA anthraniloyltransferase [EC:2.3.1.262]
    2.3.1.263 2-amino-4-oxopentanoate thiolase
      K21399 ortA; 2-amino-4-ketopentanoate thiolase alpha subunit [EC:2.3.1.263]
      K21400 ortB; 2-amino-4-ketopentanoate thiolase beta subunit [EC:2.3.1.263]
    2.3.1.264 beta-lysine N6-acetyltransferase
      K21935 ablB; beta-lysine N6-acetyltransferase [EC:2.3.1.264]
    2.3.1.265 phosphatidylinositol dimannoside acyltransferase
      K22311 ptfP1; phosphatidylinositol dimannoside acyltransferase [EC:2.3.1.265]
    2.3.1.266 [ribosomal protein bS18]-alanine N-acetyltransferase
      K03789 rimI; [ribosomal protein S18]-alanine N-acetyltransferase / [ribosomal protein L31]-L-lysine N-acetyltransferase [EC:2.3.1.266 2.3.1.338]
    2.3.1.267 [ribosomal protein uS5]-alanine N-acetyltransferase
      K03790 rimJ; [ribosomal protein S5]-alanine N-acetyltransferase [EC:2.3.1.267]
    2.3.1.268 ethanol O-acetyltransferase
      K22586 EAT1; ethanol O-acetyltransferase [EC:2.3.1.268]
    2.3.1.269 apolipoprotein N-acyltransferase
